Organism: Bos taurus
Type: enzyme
General function: Carbohydrate transport and metabolism

## Associated metabolites
Fructose 1,6-bisphosphate; D-Glyceraldehyde 3-phosphate; Dihydroxyacetone phosphate

## Pathways
Carbohydrate degradation; D-glyceraldehyde 3-phosphate and glycerone phosphate from D-glucose: step 4/4; Glycolysis (SMP0087222)

Protein: Fructose-bisphosphate aldolase (gene ALDOA, UniProt A6QLL8, BMDBP00531)